Pathway figure: Treg suppression
Paper: Regulatory T Cells: Serious Contenders in the Promise for Immunological Tolerance in Transplantation. Niloufar Safinia, et al. Front Immunol. 2015;6:438. PMC4553385, F2
Text mining of the figure suggests these Homo sapiens genes: APC, CD80, CD86, IL10

Caption: Mechanisms of Treg suppression. (A) Disruption of metabolic pathways. The ectoenzymes CD39 and CD73, expressed on Tregs, result in the metabolism of ATP to AMP and in turn producing the immunoregulatory purine, adenosine. Tregs have also been found to express high levels of intracellular cAMP. This is transferred to T effector cells through gap junctions, which leads to the upregulation of ICER and in turn the inhibition of NFAT and Il-2 transcription leading to apoptosis by IL-2 deprivation. (B) Modulation of APC maturation and function. The interaction of CTLA-4 on Tregs with its ligand CD80/86 on APCs delivers a negative signal for T cell activation. CTLA-4’s mechanism of action is varied including the capture of its APC-expressed ligands and subsequent trans-endocytosis and also the upregulation of IDO and the generation of kynurenines. (C) Anti-inflammatory cytokine production. The secretion of anti-inflammatory cytokines, such as IL-10, IL-35, and TGF-β, has been linked with inhibition of T cell activation in vivo. (D) Induction of apoptosis. Tregs have the capacity to directly induce apoptosis via granzyme A/B and perforin, TRAIL, the Fas/Fas-ligand pathway, the galectin-9/TIM-3 pathway, or the production of galectin-1. Abbreviations: APC, antigen presenting cell; AMP, adenosine monophosphate; ATP, adenosine triphosphate; cAMP, cyclic adenosine monophosphate; CD, cluster differentiation; CTLA-4-cytotoxic T lymphocyte antigen-4; DC, dendritic cells; ICER, inducible cAMP early repressor, IDO, indoleamine 2,3-dioxygenase IL, interleukin; NFAT, nuclear factor of activated T cells; TGF-β, transforming growth factor-β; TIM-3, T cell immunoglobulin and mucin domain-3; TRAIL, tumor necrosis factor-related apoptosis-inducing ligand; Treg, regulatory T cells.
